superpathway of linalool biosynthesis

4 reactions in ModelSEED biochemistry, ordered through shared intermediates.

1. GPPSYN-RXN (rxn01213): Isopentenyldiphosphate + DMAPP => PPi + Geranyldiphosphate. EC 2.5.1.1
2. geranyl-diphosphate diphosphate-lyase [(3S)-linalool-forming] (rxn07447): H2O + Geranyldiphosphate => PPi + (+)-Linalool. EC 4.2.3.-, 4.2.3.25
3. geranyl-diphosphate diphosphate-lyase [(3R)-linalool-forming] (rxn07448): H2O + Geranyldiphosphate => PPi + Linalool. EC 4.2.3.26
4. geranyl-diphosphate diphosphate-lyase [(3R)-linalool-forming] (rxn39845): H2O + Geranyldiphosphate => PPi + (-)-Linalool. EC 4.2.3.26

Classes: Monoterpenoid Biosynthesis; Terpenoid Biosynthesis; Secondary Metabolite Biosynthesis

Contains: (3R)-linalool biosynthesis; (3S)-linalool biosynthesis; geranyl diphosphate biosynthesis; linalool biosynthesis I